KHDRBS1: innate immunity interactions
Curated in InnateDB. Organism: Homo sapiens.

- BMI1 physically associates with KHDRBS1 (physical association). coimmunoprecipitation, epithelial cell, prostate gland, PMID 24457600
- RNF2 (RING1B) physically associates with KHDRBS1 (physical association). anti bait coimmunoprecipitation, epithelial cell, prostate gland, PMID 24457600
- SUZ12 physically associates with KHDRBS1 (physical association). anti bait coimmunoprecipitation, epithelial cell, prostate gland, PMID 24457600